Reaction: isopentenyl phosphate (MNXM11919) + ATP (MNXM3) = ADP (MNXM40333) + isopentenyl diphosphate (MNXM83)
Mass and charge balanced.
Compounds:
- isopentenyl phosphate (MNXM11919; chebi:65078), C5H9O4P, charge -2, SMILES C=C(C)CCOP(=O)([O-])[O-]
- ATP (MNXM3; chebi:30616), C10H12N5O13P3, charge -4, SMILES NC1=NC=NC2=C1N=CN2[C@@H]1O[C@H](COP(=O)([O-])OP(=O)([O-])OP(=O)([O-])[O-])[C@@H](O)[C@H]1O
- ADP (MNXM40333; chebi:456216), C10H12N5O10P2, charge -3, SMILES NC1=NC=NC2=C1N=CN2[C@@H]1O[C@H](COP(=O)([O-])OP(=O)([O-])[O-])[C@@H](O)[C@H]1O
- isopentenyl diphosphate (MNXM83; chebi:128769), C5H9O7P2, charge -3, SMILES C=C(C)CCOP(=O)([O-])OP(=O)([O-])[O-]

The same reaction in each source database:
- KEGG: ATP + Isopentenyl phosphate <=> ADP + Isopentenyl diphosphate
- MetaCyc: 3-methylbut-3-en-1-yl phosphate + ATP => 3-methylbut-3-en-1-yl diphosphate + ADP
- Rhea: isopentenyl phosphate + ATP = isopentenyl diphosphate + ADP
- ModelSEED: ATP + H+ + Isopentenyl phosphate = ADP + Isopentenyldiphosphate

Names: ATP:isopentenyl phosphate phosphotransferase; isopentenyl phosphate kinase; RXN-10068.c
EC numbers: 2.7.4.-; 2.7.4.26 (isopentenyl phosphate kinase)
Source identifiers: KEGG R10093, MetaCyc RXN-10068, Rhea 33963, ModelSEED rxn20839
MetaNetX MNXR113468
